Reaction catalysed:
- ATP + H2O + closed Cl(-) channel = ADP + phosphate + open Cl(-) channel

Swiss-Prot proteins (42 in 42 organisms):
- Aotus nancymaae (Ma's night monkey): CFTR (Q07DV2)
- Atelerix albiventris (Middle-African hedgehog) (Four-toed hedgehog): CFTR (Q00PJ2)
- Ateles geoffroyi (Black-handed spider monkey) (Geoffroy's spider monkey): CFTR (Q09YK5)
- Bos taurus (Bovine): CFTR (P35071)
- Callithrix jacchus (White-tufted-ear marmoset) (Simia Jacchus): CFTR (Q2QLF9)
- Canis lupus familiaris (Dog) (Canis familiaris): CFTR (Q5U820)
- Carollia perspicillata (Seba's short-tailed bat): CFTR (Q2QLC5)
- Cavia porcellus (Guinea pig): CFTR (Q00552)
- Chlorocebus aethiops (Green monkey) (Cercopithecus aethiops): CFTR (Q2IBA1)
- Colobus guereza (Mantled guereza) (Eastern black-and-white colobus monkey): CFTR (Q07DY5)
- Danio rerio (Zebrafish) (Brachydanio rerio): cftr (Q1LX78)
- Dasypus novemcinctus (Nine-banded armadillo): CFTR (Q07E42)
- Didelphis virginiana (North American opossum) (Didelphis marsupialis virginiana): CFTR (Q2QL74)
- Equus caballus (Horse): CFTR (Q2QLA3)
- Gorilla gorilla gorilla (Western lowland gorilla): CFTR (Q2IBF6)
- Homo sapiens (Human): CFTR (P13569)
- Loxodonta africana (African elephant): CFTR (Q108U0)
- Macaca fascicularis (Crab-eating macaque) (Cynomolgus monkey): CFTR (Q7JII8)
- Macaca fuscata fuscata (Japanese macaque): CFTR (Q7JII7)
- Macaca mulatta (Rhesus macaque): CFTR (Q00553)
- Macaca nemestrina (Pig-tailed macaque): CFTR (Q9TUQ2)
- Microcebus murinus (Gray mouse lemur) (Lemur murinus): CFTR (Q2QL83)
- Muntiacus muntjak (Barking deer) (Indian muntjac): CFTR (Q09YJ4)
- Muntiacus reevesi (Reeves' muntjac) (Cervus reevesi): CFTR (Q07DW5)
- Mus musculus (Mouse): Cftr (P26361)
- Mustela putorius furo (European domestic ferret) (Mustela furo): CFTR (Q07E16)
- Nomascus leucogenys (Northern white-cheeked gibbon) (Hylobates leucogenys): CFTR (Q07DX5)
- Ornithorhynchus anatinus (Duckbill platypus): CFTR (Q07DZ6)
- Oryctolagus cuniculus (Rabbit): CFTR (Q00554)
- Otolemur garnettii (Small-eared galago) (Garnett's greater bushbaby): CFTR (Q2QLH0)
- Ovis aries (Sheep): CFTR (Q00555)
- Pan troglodytes (Chimpanzee): CFTR (Q2QLE5)
- Papio anubis (Olive baboon): CFTR (Q9TSP5)
- Plecturocebus moloch (Dusky titi monkey) (Callicebus moloch): CFTR (Q2QLB4)
- Pongo abelii (Sumatran orangutan) (Pongo pygmaeus abelii): CFTR (Q2IBE4)
- Rattus norvegicus (Rat): Cftr (P34158)
- Rhinolophus ferrumequinum (Greater horseshoe bat): CFTR (Q2IBB3)
- Saimiri boliviensis boliviensis (Bolivian squirrel monkey): CFTR (Q09YH0)
- Squalus acanthias (Spiny dogfish): CFTR (P26362)
- Sus scrofa (Pig): CFTR (Q6PQZ2)
- Trichosurus vulpecula (Brush-tailed possum): CFTR (Q5D1Z7)
- Xenopus laevis (African clawed frog): cftr (P26363)

This is EC 5.6.1.6, channel-conductance-controlling ATPase.
Other names: CFTR; cystic-fibrosis membrane-conductance-regulating protein
Class: Isomerases (EC 5.-.-.-) > Isomerases altering macromolecular conformation (EC 5.6.-.-) > Enzymes altering polypeptide conformation or assembly (EC 5.6.1.-)
Comments:
- ABC-type (ATP-binding cassette-type) ATPase, characterized by the presence of two similar ATP-binding domains.
- The enzyme is found in animals, and in humans its absence brings about cystic fibrosis.
- Unlike most of the ABC transporters, chloride pumping is not directly coupled to ATP hydrolysis.
- Instead, the passive flow of anions through the channel is gated by cycles of ATP binding and hydrolysis by the ATP-binding domains.
- The enzyme is also involved in the functioning of other transmembrane channels.
- Formerly EC 3.6.3.49.
